Pyrimidine catabolism in Homo sapiens
Subsystem of Recon3D flux-consistent model, a genome-scale metabolic model of Homo sapiens, version 3.01. It holds 34 reactions and 29 genes.

reaction | equation | compartment | EC | gene rule | PMID
D3AIBTm: D-3-Amino-Isobutanoate:Pyruvate Aminotransferase, Mitochondrial | Pyruvate + D-3-Amino-Isobutanoate <=> 2-Methyl-3-Oxopropanoate + L-Alanine | mitochondrion | 2.6.1.40 | AGXT2 | 5773299
r0483: (R)-3-Amino-2-Methylpropanoate:2-Oxoglutarate Aminotransferase | 2-Oxoglutarate + D-3-Amino-Isobutanoate <=> 2-Methyl-3-Oxopropanoate + L-Glutamate | mitochondrion | 2.6.1.22 | ABAT | 5773299
DHPM1: Dihydropyrimidinase (5, 6-Dihydrouracil) | H2O + 5,6-Dihydrouracil => H+ + N-Carbamoyl-Beta-Alaninate | cytosol | 3.5.2.2 | DPYS or DPYSL3 or DPYSL2 | 8973361
UPPN: B-Ureidopropionase | H2O + 2 H+ + N-Carbamoyl-Beta-Alaninate => Ammonium + CO2 + Beta-Alanine | cytosol | 3.5.1.6 | UPB1 | 10542323, 12450676
DURAD: Dihydrouracil Dehydrogenase (NADP) | NADP+ + 5,6-Dihydrouracil <=> H+ + NADPH + Uracil | cytosol | 1.3.1.2 | DPYD | 1512248, 8221682
PYNP2r: Pyrimidine-Nucleoside Phosphorylase (Uracil) | Orthophosphate + Uridine <=> Uracil + Alpha-D-Ribose 1-Phosphate | cytosol | 2.4.2.2 | UPP1 or UPP2 or UPP1 | 11278417, 12084455, 12849978, 7488099
NTD2l: 5'-Nucleotidase (UMP), Lysosomal | H2O + Uridine-5'-Monophosphate => Orthophosphate + Uridine | lysosome | 3.1.3.5 | ACP2 or ACP3 or ACP6 or ACP5 | -
NTD4l: 5'-Nucleotidase (CMP), Lysosomal | H2O + Cytidine 5'-Monophosphate => Orthophosphate + Cytidine | lysosome | 3.1.3.5 | ACP2 or ACP3 or ACP6 or ACP5 | -
NTD5l: 5'-Nucleotidase (dTMP), Lysosomal | H2O + Deoxythymidine-5'-Phosphate => Orthophosphate + Thymidine | lysosome | 3.1.3.5 | ACP2 or ACP3 or ACP6 or ACP5 | -
r0149: CTP Diphosphohydrolase | H2O + Cytidine-5'-Triphosphate <=> H+ + Orthophosphate + Cytidine-5'-DIphosphate | extracellular space | 3.6.1.5 | ENTPD1 or ENTPD3 or ENTPD8 | 15652174, 16752921, 17095758
r0139: CDP Diphosphohydrolase | H2O + Cytidine-5'-DIphosphate <=> H+ + Orthophosphate + Cytidine 5'-Monophosphate | extracellular space | 3.6.1.5 | ENTPD1 or ENTPD3 or ENTPD8 | 15652174, 16752921, 17095758
r0166: Uridine Triphosphate Pyrophosphohydrolase | H2O + Uridine-5'-TrIphosphate => H+ + Uridine-5'-Monophosphate + Diphosphate | extracellular space | 3.6.1.19 | ITPA | 15652174, 16752921, 17095758
r0236: 5, 6-Dihydrouracil:NAD+ Oxidoreductase | NAD+ + 5,6-Dihydrouracil => H+ + NADH + Uracil | cytosol | 1.3.1.1 | - | 1260500
r0331: 5, 6-Dihydrothymine:NAD+ Oxidoreductase | H+ + NADH + Thymine => NAD+ + 5,6-Dihydrothymine | mitochondrion | 1.3.1.1 | - | 1260500, 8615641
r0410: 2-Deoxyguanosine 5-Triphosphate Pyrophosphohydrolase | H2O + Deoxyguanosine-5'-Triphosphate <=> H+ + Dgmp + Diphosphate | extracellular space | 3.6.1.19 | ITPA | 15652174, 16752921, 17095758
r0497: DTTP Nucleotidohydrolase | H2O + Deoxythymidine-5'-Triphosphate <=> H+ + Orthophosphate + Deoxythymidine-5'-Diphosphate | extracellular space | 3.6.1.39 | ENTPD1 or ENTPD3 or ENTPD8 | 1320895, 6097526, 6297538
r0494: DTDP Diphosphohydrolase | H2O + Deoxythymidine-5'-Diphosphate <=> H+ + Orthophosphate + Deoxythymidine-5'-Phosphate | extracellular space | 3.6.1.5 | ENTPD1 or ENTPD3 or ENTPD8 | 15652174, 16752921, 17095758
DUTPDP: DUTP Diphosphatase | H2O + Deoxyuridine-5'-Triphosphate => H+ + Diphosphate + Deoxyuridine-5'-Monophosphate | cytosol | 3.6.1.-, 3.6.1.23, 3.6.1.9 | - | -
NTD1: 5'-Nucleotidase (dUMP) | H2O + Deoxyuridine-5'-Monophosphate => Orthophosphate + Deoxyuridine | cytosol | 3.1.3.5 | NT5C or NT5C3A | 10899995
DCMPDA: DCMP Deaminase | H2O + H+ + Deoxycytidylic Acid <=> Ammonium + Deoxyuridine-5'-Monophosphate | cytosol | 3.5.4.12 | DCTD | 7642519, 7685356
NTD2: 5'-Nucleotidase (UMP) | H2O + Uridine-5'-Monophosphate => Orthophosphate + Uridine | cytosol | 3.1.3.5 | NT5C3A | 11795870
NTD4: 5'-Nucleotidase (CMP) | H2O + Cytidine 5'-Monophosphate => Orthophosphate + Cytidine | cytosol | 3.1.3.5 | NT5C3A or NT5C2 or NT5C1A or NT5C or NT5E or NT5C1B | 11795870
CYTD: Cytidine Deaminase | H2O + H+ + Cytidine => Ammonium + Uridine | cytosol | 3.5.4.5 | CDA or AICDA | 14744791, 15087440, 7923172, 8001985, 8422236
NTD5: 5'-Nucleotidase (dTMP) | H2O + Deoxythymidine-5'-Phosphate => Orthophosphate + Thymidine | cytosol | 3.1.3.5 | NT5C or NT5C2 or NT5C1A or NT5C3A or NT5E or NT5C1B | 4291247
TMDPP: Thymidine Phosphorylase | Orthophosphate + Thymidine <=> 2-Deoxy-D-Ribose 1-Phosphate + Thymine | cytosol | 2.4.2.4 | TYMP | 7028324, 718961, 9693094
2DR1PP: 2-Deoxy-D-Ribose 1-Phosphate Phosphorylase | H2O + 2-Deoxy-D-Ribose 1-Phosphate => Orthophosphate + 2-Deoxy-D-Ribose | cytosol | 3.1.3.10 | - | 9693094
DURAD2: Dihydrothymin Dehydrogenase (NADP) | NADP+ + 5,6-Dihydrothymine <=> H+ + NADPH + Thymine | cytosol | 1.3.1.2 | DPYD | 1512248, 8221682
r0330: 5, 6-Dihydrothymine:NAD+ Oxidoreductase | H+ + NADH + Thymine => NAD+ + 5,6-Dihydrothymine | cytosol | 1.3.1.1 | - | 1260500, 8615641
DHPM2: Dihydropyrimidinase (Dihydrothymine) | H2O + 5,6-Dihydrothymine => H+ + 3-Ureidoisobutyrate | cytosol | 3.5.2.2 | DPYS | -
BUP2: Beta-Ureidopropionase (D-3-Amino-Isobutanoate Forming) | H2O + 2 H+ + 3-Ureidoisobutyrate => Ammonium + CO2 + D-3-Amino-Isobutanoate | cytosol | 3.5.1.6 | UPB1 | 11508704, 5773299
CSND: Cytosine Deaminase | H2O + H+ + Cytosine => Ammonium + Uracil | cytosol | 3.5.4.1 | - | -
DCYTD: Deoxycytidine Deaminase | H2O + H+ + Deoxycytidine => Ammonium + Deoxyuridine | cytosol | 3.5.4.14 | CDA or AICDA | 14744791, 15087440, 7923172, 8001985, 8422236
r0377: ATP:Deoxycitidine 5-Phosphotransferase | ATP + Deoxycytidine => H+ + ADP + Deoxycytidylic Acid | cytosol | 2.7.1.74 | DCK | 12036920, 1657002, 213049, 8399394, 9342341, 9593124
NTD3: 5'-Nucleotidase (dCMP) | H2O + Deoxycytidylic Acid => Orthophosphate + Deoxycytidine | cytosol | 3.1.3.5 | NT5C1B or NT5C or NT5C1B or GUCA1A or NT5C1A or NT5C3A or NT5E | 11133996

Genes: UPB1, CDA, AICDA, AGXT2, DPYS, DPYSL3, DPYSL2, DPYD, ACP2, ACP3, ACP6, ACP5, UPP1, UPP2, TYMP, ENTPD1, ENTPD3, ENTPD8, ITPA, DCK, ABAT, NT5C, NT5C3A, NT5C2, NT5C1A, NT5E, NT5C1B, GUCA1A, DCTD